MNXR187703: reaction in the MetaNetX namespace

Reaction: Reduced flavin + O2 + 7beta-hydroxythalianol = Flavin + desaturated 7beta-hydroxythalianol + 2 H2O
Not balanced or not checked.
Compounds:
- Reduced flavin (MNXM728242; seedM:cpd21035), C12H11N4O2*, charge 0, SMILES [*]N1C2=CC(C)=C(C)C=C2NC2C(=O)NC(=O)N=C21
- O2 (MNXM735438; chebi:15379), O2, charge 0, SMILES O=O
- 7beta-hydroxythalianol (MNXM819055; metacycM:CPD-21322), C30H50O2, charge 0, SMILES CC(C)=CCC/C(C)=C/CC[C@@H](C)[C@@]1(C)CCC2=C1[C@@H](O)C[C@H]1C(C)(C)[C@@H](O)CC[C@]21C
- Flavin (MNXM729101; seedM:cpd11630), C12H9N4O2*, charge 0, SMILES [*]N1C2=CC(C)=C(C)C=C2N=C2C(=O)NC(=O)N=C21
- desaturated 7beta-hydroxythalianol (MNXM819056; metacycM:CPD-21323), C30H48O2, charge 0, SMILES CC(C)=CCC/C(C)=C/C=C\[C@@H](C)[C@@]1(C)CCC2=C1[C@@H](O)C[C@H]1C(C)(C)[C@@H](O)CC[C@]21C
- H2O (WATER; mnx:WATER), H2O, charge 0, SMILES [H]O[H]

The same reaction in each source database:
- ModelSEED rxn47902: O2 + Reduced flavin + 7beta-hydroxythalianol = 2 H2O + H+ + Flavin + desaturated 7beta-hydroxythalianol
